Relations of Homo sapiens WASHC2C in Comparative Toxicogenomics Database, through Pathway Commons
Gene-to-gene relations here were derived automatically, often by joining two papers through a shared chemical. They need not mean that one gene acts on the other.

WASHC2C is affected by 17beta-estradiol [PMID 31614463]; CGP 52608 [PMID 28238834]; FR900359 [PMID 37730182]; Selenium [PMID 19244175]; Vitamin E [PMID 19244175]; acrolein [PMID 32699268]; acrylamide [PMID 32763439]; aflatoxin B1 [PMID 27153756, 30157460]; alpha-pinene [PMID 32699268]; benzo[a]pyrene [PMID 30157460]; butanal [PMID 26079696]; caffeine [PMID 35688186]; ethylbenzene [PMID 26018793]; gallic acid [PMID 34408198]; ozone [PMID 32699268]; pentanal [PMID 26079696]; silicon dioxide [PMID 34973136]; sodium arsenite [PMID 28595984]; testosterone [PMID 33359661]; toluene [PMID 26018793]; tris(2-butoxyethyl) phosphate [PMID 29024780]; volatile organic compound [PMID 32699268]; xylene [PMID 26018793].
WASHC2C is in a complex with RORA.